Organism: Homo sapiens

Complexes listed under this subunit:
- [this subunit] x4 [PDB; PDB:5vsx, PDB:5v45, PDB:5v46, PDB:5vsz, PDB:3o10, PDB:5v44]

Subunit: SACS